MNXR119711: reaction in the MetaNetX namespace

Reaction: D-glucarate (MNXM1107695) + H(+) (MNXM1) = D-glucaro-1,5-lactone (MNXM18123) + H2O (WATER)
Mass and charge balanced.
Compounds:
- D-glucarate (MNXM1107695; chebi:30612), C6H8O8, charge -2, SMILES O=C([O-])[C@@H](O)[C@@H](O)[C@H](O)[C@@H](O)C(=O)[O-]
- H(+) (MNXM1; mnx:PROTON), H, charge 1, SMILES [H+]
- D-glucaro-1,5-lactone (MNXM18123; chebi:83384), C6H7O7, charge -1, SMILES O=C([O-])[C@H]1OC(=O)[C@H](O)[C@@H](O)[C@@H]1O
- H2O (WATER; mnx:WATER), H2O, charge 0, SMILES [H]O[H]
EC numbers: 3.1.1.M28

The same reaction in each source database:
- MetaCyc RXN-15921: D-glucaro-1,5-lactone + H2O => D-glucarate + H+
- ModelSEED rxn45339: H2O + 1,5-glucarolactone = H+ + Glucarate
